Characterised fungal biosynthetic genes: UCS1025A (FunBGCs)

Organism: Acremonium sp. KY4917

Genes, in cluster order
- ucsD (QBC88148.1): major facilitator superfamily transporter UcsD